Curated chemical-gene interactions, Comparative Toxicogenomics Database (part 1 of 8)
Organism: Rattus norvegicus

The compound results in increased expression of mRNA:
- Aldoa, Arih2, Cct3, Cct6a, Cdc34, Dnajb1, Dnajb9, Erp29, Fkbp11, Hsp90aa1, Hsp90ab1, Hsp90b1, Hspa5, Hspa8, Hspa9, Hspb1, Hspd1, Hspe1, Hsph1, Nae1, Pfdn2, Pja2, Ppil3, Psma1, Psma2, Psma4, Psma5, Psma6, Psma7, Psmb1, Psmb2, Psmb3, Psmb4, Psmb5, Psmb6, Psmc1, Psmc2, Psmc3, Psmc4, Psmc5, Psmd1, Psmd13, Psmd2, Psmd4, Ube2d2, Ube2i, Ube2j2 (PMID 21318169)
- Alas1, Cdc20, Cdk1, Cenpf, Ckap2, Cks2, Dbp, Fkbp5, Gtse1, Kbtbd11, Kif22, Kif23, Kif2c, Kpna2, Nol4, Nr1d1, Nr1d2, Pde1a, Per2, Per3, Pex5l, Plk1, Prc1, Ptgr1, Racgap1, Rcc2, Sla, Tef, Tfrc, Troap, Ube2c, Vash2 (PMID 33789034)
- Actn2, Adora2a, Adora2b, Atp1b2, Atp2a2, Cacna1c, Cdh17, Cdh2, Chrm2, Ctnna1, Dsg2, Ednra, Ednrb, Itgb1bp2, Kcnj2, Kcnj8, Kcnq1, Mmp2, Mmp9, Myh6, Pln, Ryr2, Scn1b, Trdn (PMID 20920545)
- Alpk1, Cd244, Cpb1, Csta, Defa6, Erbb2, Foxh1, Foxp2, Gpr171, Helb, Ly49i2, Nrxn3, Rasa4, Rd3l, Scrg1, Slc36a4, Vom2r1, Xkr9, Zeb2-as1 (PMID 29945229)
- Abcb1b, Abcg2, Ar, Cat, Gja1, Gsta1, Hsd3b1, Nes, Nqo1, Pcna, Zbtb16, Sod2, Sod3, Tjp1, Txnrd1, Wt1 (PMID 26316063)
- Acaa2, Acadl, Acadvl, Acsl1, Cpt1a, Cpt1b, Ech1, Hadha, Hadhb, Nfe2l2, Pdk4, Pnpla2, Ppargc1a, Ppargc1b, Slc25a20 (PMID 22672789)
- Axin1, Fgfr3, Fzd8, Gli2, Gnb2, Gstm4, Jun, Lama5, Map2k2, Ppard, Ptger1, Vegfb, Wnt11 (PMID 35810816)
- Aldh1a1, Ccnb1, Cdkn2c, Mir107, Mir182, Mir200a, Mir200b, Mir221, Mir29a, Mir429, Mir96 (PMID 22584684)
- 1700001K19Rikl, Aldh1a3, Creld2, Depp1, Derl3, Ggct, Herpud1, Hyou1, Tmprss3, Zbtb16 (PMID 36005737)
- Cyp51, Lss, Msmo1, Nsdhl, RT1-CE2, Sc5d, Sqle, Tm7sf2 (PMID 37560165)
- Dll1, Dll4, Jag1, Jag2, Notch1, Notch2, Notch3, Notch4 (PMID 36988346)
- Dnmt1, Dnmt3a, Dnmt3b, Foxo1, Mbd2, Mecp2, Mir143, Mir375 (PMID 25280772)
- Abcg1, Angptl8, Cyp17a1, Cyp2c22, Ephx1, Gsta3, Soat2 (PMID 35970509)
- Cyp2b15, Cyp2b2, Cyp3a18, Cyp3a2, Cyp3a23-3a1, Cyp3a9, Cyp4a1 (PMID 19850644)
- Ddit3, Ero1a, INS, Ppp1r15a, Slc8a1, Trib3 (PMID 25418486)
- Matr3, Pafah1b1, Pitx2, Pmch, Scyl1, Washc3 (PMID 26516888)
- Adipoq, Cebpa, Fabp4, Fasn, Igf1 (PMID 26188368)
- Adra1b, Cmklr2, Sstr1, Tacr1, Tacr2 (PMID 15620428)
- Cyp1a1, Esr1, Foxa1, Plagl1, Sstr2 (PMID 28732322)
- Cyp2b1, Kras, Sult1e1, Sult2a1, Ugt1a1 (PMID 28065941)
- Dio1, Dio2, Slc5a5, Pax8, Ttf1 (PMID 30716676)
- Dio3, Slc26a4, Trhr, Tshb, Ttf2 (PMID 33649816)
- Mir18a, Mir195, Mir24-1, Mir320a, Mir547 (PMID 28192093)
- Acox1, Fas, Map1lc3a, Map1lc3b (PMID 31262386)
- Ahr, Aip, Ccnd1, Pttg1 (PMID 27853917)
- Akr1b15, Atp1a1, Hsd17b8, Star (PMID 19560483)
- Becn1, Pik3r1, Rap1a, Rap1b (PMID 38522500)
- Bmp4, Calm1, Cdh11, Ywhab (PMID 22677342)
- Cd163, Cd38, Col1a1, Il6 (PMID 32533902)
- Crhr1, Drd2, Hcrtr2, Trh (PMID 28871463)
- Cyp27a1, Hsd17b11, Msh2, Tcf21 (PMID 26472102)
- Egr1, Grb14, Nfil3, Nr4a1 (PMID 15728792)
- Fabp3, Ppara, Pparg, Slc27a1 (PMID 15647598)
- Gjb6, Rasgef1c, Scgb3a1, Sohlh2 (PMID 25031359)
- Abcc2, Cyp4a2, Cyp4a3 (PMID 11752103)
- Akt1, Igf1r, Mtor (PMID 31212184)
- Atf4, Atf6, Ucp2 (PMID 21673306)
- Cdh1, Ctnnb1, Ocln (PMID 31726466)
- Gstp1, Psca, Ptgs2 (PMID 29689378)
- Jak3, Srebf1, Stat5a (PMID 27827939)
- Slc5a5, Tpo, Tshr (PMID 28054989)
- Atm, Tp53 (PMID 28115068)
- Bad, Bcl2l11 (PMID 22610992)
- Bax, Cycs (PMID 31160972)
- Casp4, Eif2ak3 (PMID 37979351)
- Cd68, Cebpb (PMID 30550969)
- Cga, Ttr (PMID 36714560)
- Cyp1b1, Cyp21a1 (PMID 34864161)
- Cyp7a1, Hsd17b4 (PMID 16038268)
- Fos, Myc (PMID 9398495)
- G6pc1, Pck1 (PMID 30565266)
- Gnrh1, Kiss1 (PMID 34049116)
- Hmox1, Hspa1a (PMID 26361869)
- Hsd17b3, Hsd3b2 (PMID 30090590)
- Insr, Irs1 (PMID 21911000)
- Nlrp3, Txnip (PMID 35460826)
- Pth, Thrsp (PMID 30078309)
- Rela, Tnf (PMID 35510228)
- Ythdc2, Ythdf2 (PMID 31923814)
- Casp3 (PMID 29328408)
- Cyp19a1 (PMID 16763069)
- Dgat1 (PMID 33832334)
- Gnrh1 (PMID 27845755)
- Gnrhr (PMID 24675100)
- Jazf1 (PMID 30755103)
- Mir181a2 (PMID 32050098)
- Nos2 (PMID 26854921)
- Sod1 (PMID 34015638)
- Sox2 (PMID 28367427)
- Srebf2 (PMID 34438493)
- Stat5b (PMID 31732953)
- Tg (PMID 23238275)
- Th (PMID 29982774)

The compound results in decreased expression of mRNA:
- Acta1, Actn1, Agt, Casq2, Cdh3, Cnn1, Eln, Ilk, Itga1, Itgb1, Kcnab2, Kcne1, Kcnk1, Kcnk4, Kcnma1, Kcnt1, Kif11, Kif18a, Kif20a, Kif2c, Kif4a, Kif5c, Lima1, Map1b, Myl2, P4ha3, Pkp1, Scn3b, Tgfb1, Tgfb2, Tnnc1, Tns1, Tuba1a, Tuba1b, Tuba1c, Tuba4a, Tubb2b, Tubb3, Tubb4b, Vcl, Vim (PMID 20920545)
- Ddr1, Enox2, Fabp1, Fam163b, Flrt1, Gldn, Hpgd, Hpgds, Ildr1, Isg15, Kcnc1, Kmo, Ltf, Ly6g6f, Mapk4, Nr5a2, Or1e21, Or1j8b, Or52h2, OR5K2, Or7c19, Pdia2, Pilrb1, Ptger3, Rtp4, Runx2, Spon2, Sstr1, Tmprss2, VMN2R116 (PMID 29945229)
- Adora2a, Adora3, Adra1a, Adra2c, Avpr1b, Avpr2, Chrm5, Cnr1, Dbh, Dear, Drd1, F2r, F2rl1, Gad2, Galr1, Galr2, Gcgr, Gper1, Gpr19, Grm2, Grm6, Mc4r, Oprl1, P2rx2, Ptger2, Ptger4, Sstr2 (PMID 15620428)
- Mir106b, Mir107, Mir134, Mir150, Mir200c, Mir202, Mir207, Mir25, Mir296, Mir30d, Mir31, Mir325, Mir331, Mir345, Mir350, Mir376a, Mir378, Mir382, Mir383, Mir410, Mir423, Mir425, Mir484, Mir489, Mir540, Mir93 (PMID 28192093)
- Adamts4, Ankrd29, Arhgap20, Armcx6, Bmal1, Chrnb3, Ccn2, Cyp26b1, Esyt3, Kirrel3, Lama3, Lonrf3, Mt2, Npas2, Slc2a13, Tshr, Tulp1 (PMID 33789034)
- Avpr1a, Bmal1, Clock, Dbp, Esr1, Esr2, Ghrh, Grin2a, Kiss1, Kiss1r, Npy, Per2, Pomc, Tac3, Tacr3 (PMID 28871463)
- Cyp17a1, Cyp51, Ebp, Fgfr2, Fsd2, Hey1, Id1, Inha, Msh2, Myocd, Sox9, Tcf21 (PMID 26472102)
- Alkbh6, Ccnd1, Cdk1, Cnih2, Cyp2j3, Hs2st1, Neurod1, Odf1, Tcp11, Tuba3b, Yif1a (PMID 26516888)
- Abtb2, Cish, Fkbp4, Map4k1, Prkab1, Psmb9, RT1-Ba, RT1-Bb, Sult1a1, Tap1 (PMID 21318169)
- Adh6, Adh7, Cdh1, Icam2, Rarb, Rdh16, Rdh5, Rdh7, Srd5a2, Ucp3 (PMID 34015638)
- Aldh2, Cyp11b1, Cyp46a1, Dhcr7, Fdps, Hmgcr, Hmgcs1, Hsd3b3, Mvd, Tm7sf2 (PMID 33983380)
- Ankrd23, Arpp21, Atp2a1, Cd8b, Far2, Lck, Ptprc, RGD1311300, Satb1, Themis (PMID 36005737)
- Abcg5, Abcg8, Apoa4, Cyp1a2, Cyp3a18, Cyp3a9, Fmo1, Hsd17b2, Srebf2 (PMID 35970509)
- Fas, Gstm5, Kitlg, Plcb4, Pld1, Rb1, Rps6ka5, Xiap (PMID 35810816)
- Foxe1, Nkx2-1, Pax8, Slc16a2, Slc5a5, Tpo, Ugt1a1, UGT1A6 (PMID 36714560)
- Bmp2, Bmp4, Cebpb, Lep, Lpl, Stat1, Stat5a (PMID 26188368)
- Hnf1a, Hsd17b7, Insig1, Ldlr, Lhcgr, Nr0b1, Svs5 (PMID 15728792)
- Aen, Anapc11, C6, Nupr1, Phlda3 (PMID 22584684)
- Cyp11a1, Nr5a1, Scarb1, Star, Tspo (PMID 16690193)
- Hsd11b2, Igfbp7, Nr4a3, Nsdhl, Srd5a1 (PMID 19560483)
- Acta2, Cdh2, Snai1, Snai2 (PMID 31726466)
- Agtr1a, Agtr1b, Agtr2, Cyp11b2 (PMID 21389346)
- Akt2, Gck, Insr, Slc2a2 (PMID 25280772)
- Dcn, Pdgfra, Stc1, Thy1 (PMID 25031359)
- Foxd1, Gdnf, Pax2, Wnt11 (PMID 22677342)
- Atp2a2, Atp2b2, Dnajc3 (PMID 25418486)
- Brip1, Lig4, Rad51 (PMID 37258237)
- Igf1, Igf2, Ins1 (PMID 22610992)
- Mir126b, Sirt1, Sod2 (PMID 32050098)
- Alpl, Tafazzin (PMID 22985736)
- Ccna1, Nr2c2 (PMID 30755103)
- Cd33, Col4a1 (PMID 32533902)
- Drd4, Grin1 (PMID 15518916)
- Egfr, Gpx1 (PMID 34197824)
- Fshr, Inhbb (PMID 24641848)
- Hmox1, Nfe2l2 (PMID 29328408)
- Ins2, Pdx1 (PMID 21673306)
- Ldha, Spag4 (PMID 21079920)
- Mtor, Slc2a4 (PMID 35460826)
- Odc1, Scgb2a1 (PMID 20420898)
- Shbg, Sohlh2 (PMID 26316063)
- Trhr, Tshb (PMID 28054989)
- Acsl3 (PMID 22672789)
- Adipor1 (PMID 27103539)
- Ar (PMID 26854921)
- Bcl2 (PMID 31160972)
- Bcl2l1 (PMID 37979351)
- Bdnf (PMID 25295592)
- Cat (PMID 36198370)
- Clu (PMID 17558187)
- Cyp19a1 (PMID 20920559)
- Dio3 (PMID 30716676)
- Fto (PMID 31923814)
- Hsd17b3 (PMID 29325824)
- Hsd3b1 (PMID 17229994)
- Insl3 (PMID 14687758)
- Nr1h3 (PMID 34438493)
- Oxtr (PMID 34576011)
- Sqstm1 (PMID 38522500)
- Srebf1 (PMID 33832334)
- Vegfa (PMID 28576411)

The compound results in decreased expression of protein:
- Actb, Cmpk1, Fshb, Hspa5, Hyou1, Lhb, Mrto4, Nucb2, Prdx4, Psma6, Psme1, Vcpip1 (PMID 16400681)
- Bmp2, Hoxa11, Ihh, Lifr, Nr2f2, Pgr, Ptch1, Ptger4, Vegfa, Wnt4 (PMID 36435455)
- Dcx, Emx1, Eomes, Rbfox3, Slc17a7, Sox2, Tbr1 (PMID 35841924)
- Itga1, Itgb1, Kif20a, Kif2c, Tgfb2, Tuba1a, Tubb3 (PMID 20920545)
- Hnf4a, Irs2, Mafa, Pax4, Pax6, Pdx1 (PMID 25280772)
- Acta2, Cdh2, Snai1, Snai2, Tgfb1 (PMID 31726466)
- Bcl2, Gpx1, Nqo1, Zbtb16, Stra8 (PMID 31923814)
- Arrb2, Ins1, Insr, Irs1 (PMID 21911000)
- Ccnd1, Cdk2, Runx2, Tafazzin (PMID 22985736)
- Cyp11a1, Pparg, Star, Tspo (PMID 16690193)
- Asgr1, Dpp4, Egfr (PMID 2404574)
- Cat, Sirt1, Sod2 (PMID 32050098)
- Foxa2, Hnf1a, Slc2a2 (PMID 30597186)
- Abcg5, Abcg8 (PMID 35970509)
- Adipoq, Srebf1 (PMID 27827939)
- Becn1, Map1lc3a (PMID 35254616)
- Ctnnb1, Sod1 (PMID 30320191)
- Fabp4, Jak2 (PMID 31732953)
- Fshr, Inhbb (PMID 24641848)
- Gja1, Vim (PMID 19344669)
- H2ax, Mki67 (PMID 37258237)
- Hes1, Notch1 (PMID 29663635)
- Hmox1, Nfe2l2 (PMID 29328408)
- Hsd17b1, Il5 (PMID 31369804)
- Hsd3b1, Pdgfra (PMID 25031359)
- Nr1h3, Scarb1 (PMID 34438493)
- Pcna, Wnt10a (PMID 37364752)
- Plagl1, Sstr2 (PMID 28732322)
- Trh, Tshr (PMID 28065941)
- Atf6 (PMID 37692514)
- Bcl2l1 (PMID 37979351)
- Cyp11b2 (PMID 21389346)
- Cyp17a1 (PMID 34197824)
- Cyp19a1 (PMID 20920559)
- Esr1 (PMID 28871463)
- Gnrh1 (PMID 30090590)
- Gstm2 (PMID 8914623)
- Hsd17b3 (PMID 36198370)
- Insl3 (PMID 29325824)
- Lep (PMID 33309551)
- Lpl (PMID 31262386)
- Mtor (PMID 35460826)
- Oxtr (PMID 34576011)
- Ppara (PMID 29669060)
- Slc2a4 (PMID 28025108)
- Sp3 (PMID 25068794)
- Src (PMID 30565266)
- Tjp1 (PMID 29940330)

The compound results in increased expression of protein:
- CXCL8, Dll1, Dll4, Il1b, Jag1, Jag2, Notch1, Notch2, Notch3, Notch4 (PMID 36988346)
- Akt1, Igf1, Igf1r, Mtor, Pik3cg (PMID 31212184)
- Gpx1, Hmox1, Nfe2l2, Nqo1, Sod1 (PMID 29663635)
- Atf4, Ddit3, Hsp90b1, Hspa5 (PMID 25418486)
- Bcl2l11, Eif2ak3, Ero1a, Hspa5 (PMID 37979351)
- Cdh1, Ctnnb1, Ocln, Tjp1 (PMID 31726466)
- Cdkn1a, Ddx4, Nanog, Nanos3 (PMID 37364752)
- Cycs, Fas, Map1lc3b, Sqstm1 (PMID 29606031)
- Dnmt1, Dnmt3a, Dnmt3b, Hdac2 (PMID 25280772)
- Fabp3, Ppara, Pparg, Slc27a1 (PMID 15647598)
- Tpo, Tshb, Tshr, Ttf1 (PMID 28054989)
- Cxcl1, Il6, Tnf (PMID 27511800)
- Gh1, Kiss1, Kiss1r (PMID 30186573)
- Atg7, Tp53 (PMID 32710958)
- Ccn2, Fn1 (PMID 29669060)
- Ccne1, Pax8 (PMID 30543897)
- Cd36, Rxra (PMID 39265699)
- Cd68, Cebpb (PMID 30550969)
- Cdh2, Ctnna1 (PMID 16678996)
- Creb1, Esr1 (PMID 32681327)
- Dgat1, Gpt (PMID 33832334)
- Fshb, Lhb (PMID 29774754)
- Gnrh1, Gnrhr (PMID 24675100)
- Hsd17b1, Star (PMID 30090590)
- Ins1, Lep (PMID 27827939)
- Nlrp3, Txnip (PMID 35460826)
- Npy, Tlr4 (PMID 37061009)
- Prkn, Pink1 (PMID 37692514)
- Pik3r1, Rap1a (PMID 38522500)
- Pld1, Pld2 (PMID 21079920)
- Raf1, Trhr (PMID 28065941)
- Slc5a5, Tg (PMID 33649816)
- Acox1 (PMID 31262386)
- Adipoq (PMID 33309551)
- Alb (PMID 25683344)
- Ar (PMID 31369804)
- Atp5pd (PMID 16400681)
- Bax (PMID 31923814)
- Becn1 (PMID 30320191)
- Casp3 (PMID 26854921)
- Cat (PMID 2306265)
- Ccnd1 (PMID 36435455)
- Cga (PMID 36714560)
- Foxo1 (PMID 30565266)
- Gnrh1 (PMID 34049116)
- Gsta3 (PMID 8914623)
- Hdac4 (PMID 25068794)
- Hsd3b1 (PMID 26316063)
- Lonp2 (PMID 17929048)
- Slc5a5 (PMID 30716676)
- Srebf2 (PMID 34438493)
- Stat5a (PMID 31732953)
- Tbc1d4 (PMID 21911000)
- Vim (PMID 20420898)

The compound affects the expression of mRNA:
- Mir132, Mir191, Mir212, Mir26a1, Mir299b, Mir30a, Mir30e, Mir494, Mir542 (PMID 28192093)
- Cat, Gclc, Gclm, Gpx4, Hmox1, Nfe2l2, Nqo1 (PMID 25418486)
- Edn1, Tgfb3, Vegfa, Vegfc (PMID 20920545)
- Acox1, Fabp4, Fasn (PMID 27827939)
- Akt1, Pten, Star (PMID 29777495)
- Anpep, Anxa1, Tnf (PMID 32533902)
- Cyp11a1, Cyp19a1 (PMID 20568448)
- Dio1, Tg (PMID 28054989)
- Gnrh1, Kiss1 (PMID 32209209)
- Stat1, Tyk2 (PMID 31262386)
- Trhr, Tshr (PMID 35228410)
- Avp (PMID 28871463)
- Fshb (PMID 33309551)
- Ppard (PMID 15647598)

The compound results in decreased phosphorylation of protein:
- Elk1, Map2k1, Map2k2, Mapk1, Mapk3 (PMID 35841924)
- Mtor, Sqstm1, Stat3 (PMID 32710958)
- Akt1, Gsk3b (PMID 22610992)
- Eif2ak3, Ern1 (PMID 37692514)
- Smad2, Smad3 (PMID 31726466)
- Irs1 (PMID 21911000)
- Stat5b (PMID 31732953)

The compound affects the expression of protein:
- Trh, Trhr, TSH, Tshr (PMID 35228410)
- Slc5a5, Tg, Tshb (PMID 28054989)
- Pdk4, Stat5b (PMID 31732953)
- Igf1 (PMID 30186573)
- Nfe2l2 (PMID 25418486)
- Ppard (PMID 15647598)
- Ren (PMID 22677342)
- Tjp1 (PMID 31726466)

The compound results in increased phosphorylation of protein:
- Eif2ak3, Eif2s1 (PMID 25418486)
- Mapk1, Mapk3 (PMID 21079920)
- Stat1, Tyk2 (PMID 31262386)
- Akt1 (PMID 28065941)
- Eif2a (PMID 37979351)
- Gsk3b (PMID 29669060)
- H2ax (PMID 30543897)
- Mapt (PMID 22610992)
- Mtor (PMID 35254616)
- Ulk1 (PMID 32710958)

The compound results in decreased activity of protein:
- Acp3, Ldhc (PMID 25882133)
- Cat, Ephx1 (PMID 10528994)
- Acmsd (PMID 12036039)
- Cyp19a1 (PMID 16949715)
- Gck (PMID 25280772)
- Gsr (PMID 26854921)
- Nqo1 (PMID 9212780)
- Nr1i3 (PMID 23899473)
- Sod1 (PMID 35970509)
- Xdh (PMID 8373410)

The compound results in increased methylation of gene:
- Ankrd13d, Cd302, Cpsf2, Esrra, Fam220a, Fam222a, Gapdh, Mtmr7, Tbccd1, Ttbk1 (PMID 33923623)
- Oxtr (PMID 34576011)

The compound results in decreased methylation of gene:
- Aox2, Atg16l1, Atoh7, Bcap29, Ddx19a, Dusp22, Fam13a, Med24, Mrps18b (PMID 33923623)
- Psca (PMID 29689378)

The compound results in increased activity of protein:
- Acox1, Cat (PMID 2399535)
- G6pc1, Pck1 (PMID 30565266)
- Acot12 (PMID 16476568)
- Cyp19a1 (PMID 16949715)
- Gpt (PMID 31979393)
- Hsd17b4 (PMID 16038268)
- Nr1i2 (PMID 23899473)

The compound results in increased secretion of protein:
- Il1b, Tnf (PMID 30550969)
- Fabp9 (PMID 32050098)
- Gh1 (PMID 28732322)
- Il1a (PMID 34864161)
- Il6 (PMID 35460826)
- Tshb (PMID 36005737)

The compound results in increased methylation of promoter:
- Gpx1, Igf1, Sod2 (PMID 34197824)
- Insr, Slc2a2 (PMID 30597186)

The compound results in decreased secretion of protein:
- Amh (PMID 37560165)
- Ins1 (PMID 28025108)
- Oxtr (PMID 34576011)

The compound results in increased cleavage of protein:
- Casp3 (PMID 29328408)
- Casp9 (PMID 32710958)

The compound affects the expression of protein modified form:
- Agt (PMID 22677342)

The compound results in increased expression of:
- Cyp4a1 (PMID 16954067)

The compound affects the phosphorylation of protein:
- Irs1 (PMID 25280772)

The compound results in increased methylation of mRNA:
- Nfe2l2 (PMID 31923814)

The compound results in decreased methylation of promoter:
- Psca (PMID 29689378)

The compound affects the localization of protein:
- Slc2a4 (PMID 21911000)

The compound results in decreased expression of:
- Star (PMID 26558472)

The compound affects the expression of protein alternative form:
- Xbp1 (PMID 37692514)

Interactions in context:
- [diethyl phthalate co-treated with the compound co-treated with Dibutyl Phthalate co-treated with diisononyl phthalate co-treated with diisobutyl phthalate co-treated with butylbenzyl phthalate] results in decreased expression of A4GALT mRNA (PMID 31199487)
- [Genistein co-treated with the compound] results in increased expression of ABCA6 mRNA (PMID 36674726)
- Genistein inhibits the reaction [the compound results in increased expression of ABCB1B mRNA] (PMID 26316063)
- [bisphenol A co-treated with the compound co-treated with Dibutyl Phthalate] affects the methylation of ABCC4 promoter (PMID 23359474)
- [bisphenol A co-treated with the compound co-treated with Dibutyl Phthalate] affects the methylation of ABCC6 promoter (PMID 23359474)
- the compound results in increased expression of and results in increased activity of and affects the localization of ABCD3 protein (PMID 11341945)
- [diethyl phthalate co-treated with the compound co-treated with Dibutyl Phthalate co-treated with diisononyl phthalate co-treated with diisobutyl phthalate co-treated with butylbenzyl phthalate] results in decreased expression of ABCG2 mRNA (PMID 31199487)
- Genistein inhibits the reaction [the compound results in increased expression of ABCG2 mRNA] (PMID 26316063)
- [bisphenol A co-treated with the compound co-treated with Dibutyl Phthalate] affects the methylation of ACAP3 promoter (PMID 23359474)
- [the compound results in decreased activity of ACMSD protein] which results in increased abundance of Niacin (PMID 12036039)
- Dietary Fats inhibits the reaction [the compound results in increased expression of ACOX1 mRNA] (PMID 31262386)
- Dietary Fats promotes the reaction [the compound results in increased expression of ACOX1 protein] (PMID 31262386)
- the compound results in increased expression of and results in increased activity of and affects the localization of ACOX1 protein (PMID 11341945)
- [bisphenol A co-treated with the compound co-treated with Dibutyl Phthalate] affects the methylation of ACOXL promoter (PMID 23359474)
- Quercetin inhibits the reaction [the compound results in decreased activity of ACP3 protein] (PMID 25882133)
- [bisphenol A co-treated with the compound co-treated with Dibutyl Phthalate] affects the methylation of ACTG2 promoter (PMID 23359474)
- [bisphenol A co-treated with the compound co-treated with Dibutyl Phthalate] affects the methylation of ACTL6A promoter (PMID 23359474)
- [Dibutyl Phthalate co-treated with the compound co-treated with vinclozolin co-treated with prochloraz co-treated with procymidone co-treated with Linuron co-treated with epoxiconazole co-treated with Dichlorodiphenyl Dichloroethylene] results in decreased expression of ACTN1 mRNA (PMID 25607892)
- [bisphenol A co-treated with the compound co-treated with Dibutyl Phthalate] affects the methylation of ACTN3 promoter (PMID 23359474)
- [the compound co-treated with Genistein] results in decreased expression of ADAMTS2 mRNA (PMID 25031359)
- [the compound co-treated with Genistein] results in increased expression of ADGRF5 mRNA (PMID 32533902)
- the compound inhibits the reaction [Dietary Fats results in decreased expression of ADIPOQ protein] (PMID 33166671)
- [the compound co-treated with Dietary Fats] results in increased expression of ADIPOR2 mRNA (PMID 33166671)
- [the compound co-treated with Genistein] results in decreased expression of ADM2 mRNA (PMID 32533902)
- [bisphenol A co-treated with the compound co-treated with Dibutyl Phthalate] affects the methylation of ADRA1A promoter (PMID 23359474)
- [the compound co-treated with Genistein] results in increased expression of AGER mRNA (PMID 32533902)
- [diethyl phthalate co-treated with the compound co-treated with Dibutyl Phthalate co-treated with diisononyl phthalate co-treated with diisobutyl phthalate co-treated with butylbenzyl phthalate] results in decreased expression of AK5 mRNA (PMID 31199487)
- [bisphenol A co-treated with the compound co-treated with Dibutyl Phthalate] affects the methylation of AKAP17A promoter (PMID 23359474)
- [Ascorbic Acid co-treated with Vitamin E] inhibits the reaction [the compound results in decreased phosphorylation of AKT1 protein] (PMID 21911000)
- [bisphenol A co-treated with the compound] results in increased phosphorylation of AKT1 protein (PMID 34910997)
- [BMS 754807 co-treated with the compound] results in decreased phosphorylation of AKT1 protein (PMID 31212184)
- BMS 754807 inhibits the reaction [the compound results in increased expression of AKT1 mRNA] (PMID 31212184)
- BMS 754807 inhibits the reaction [the compound results in increased expression of AKT1 protein] (PMID 31212184)
- the compound inhibits the reaction [INS1 protein results in increased phosphorylation of AKT1 protein] (PMID 28526321)
- the compound results in decreased phosphorylation of and results in decreased expression of AKT1 protein (PMID 21911000)
- the compound results in increased phosphorylation of and results in decreased expression of AKT1 protein (PMID 38522500)
- the compound results in increased phosphorylation of and results in increased expression of AKT1 protein (PMID 29669060)
- MK 2206 inhibits the reaction [the compound results in increased phosphorylation of and results in increased expression of AKT1 protein] (PMID 29669060)
- [Plant Extracts co-treated with the compound] results in decreased expression of AKT1 mRNA (PMID 29777495)
- [bisphenol A co-treated with the compound co-treated with Dibutyl Phthalate] affects the methylation of ALDH6A1 promoter (PMID 23359474)
- [diethyl phthalate co-treated with the compound co-treated with Dibutyl Phthalate co-treated with diisononyl phthalate co-treated with diisobutyl phthalate co-treated with butylbenzyl phthalate] results in decreased expression of ALDOC mRNA (PMID 31199487, 37690569)
- [diethyl phthalate co-treated with the compound co-treated with Dibutyl Phthalate co-treated with diisononyl phthalate co-treated with diisobutyl phthalate co-treated with butylbenzyl phthalate] results in increased expression of ALDOC protein (PMID 37690569)
- [the compound co-treated with 4-vinyl-1-cyclohexene dioxide] results in decreased expression of AMH mRNA (PMID 29969652)
- [the compound co-treated with Genistein] results in decreased expression of AMH mRNA (PMID 25031359)
- [the compound co-treated with procymidone] results in decreased expression of AMH mRNA (PMID 34051340)
- the compound promotes the reaction [4-vinyl-1-cyclohexene dioxide results in decreased expression of AMH protein] (PMID 29969652)
- [bisphenol A co-treated with the compound co-treated with Dibutyl Phthalate] affects the methylation of AMN1 promoter (PMID 23359474)
- [bisphenol A co-treated with the compound co-treated with Dibutyl Phthalate] affects the methylation of AMZ2 promoter (PMID 23359474)
- [the compound co-treated with Genistein] results in increased expression of ANKRD17 mRNA (PMID 32533902)
- [bisphenol A co-treated with the compound co-treated with Dibutyl Phthalate] affects the methylation of ANP32A promoter (PMID 23359474)
- [bisphenol A co-treated with the compound co-treated with Dibutyl Phthalate] affects the methylation of ANP32E promoter (PMID 23359474)
- Genistein promotes the reaction [the compound affects the expression of ANPEP mRNA] (PMID 32533902)
- [the compound co-treated with Genistein] results in decreased expression of ANXA1 mRNA (PMID 25031359)
- [bisphenol A co-treated with the compound co-treated with Dibutyl Phthalate] affects the methylation of AP2A1 promoter (PMID 23359474)
- [Genistein co-treated with the compound] results in increased expression of APOA1 mRNA (PMID 36674726)
- [the compound co-treated with Genistein] results in increased expression of AR mRNA (PMID 25031359)
- Genistein inhibits the reaction [the compound results in increased expression of AR mRNA] (PMID 26316063)
- Grape Seed Extract inhibits the reaction [the compound results in decreased expression of AR mRNA] (PMID 26854921)
- [bisphenol A co-treated with the compound co-treated with Dibutyl Phthalate] affects the methylation of ARMCX2 promoter (PMID 23359474)
- [diethyl phthalate co-treated with the compound co-treated with Dibutyl Phthalate co-treated with diisononyl phthalate co-treated with diisobutyl phthalate co-treated with butylbenzyl phthalate] results in decreased expression of ARNT2 mRNA (PMID 31199487)
- the compound inhibits the reaction [INS1 protein results in increased expression of ARRB2 protein] (PMID 28526321)
- [bisphenol A co-treated with the compound co-treated with Dibutyl Phthalate] affects the methylation of ASMT promoter (PMID 23359474)
- [bisphenol A co-treated with the compound co-treated with Dibutyl Phthalate] affects the methylation of ASMTL promoter (PMID 23359474)
- [diethyl phthalate co-treated with the compound co-treated with Dibutyl Phthalate co-treated with diisononyl phthalate co-treated with diisobutyl phthalate co-treated with butylbenzyl phthalate] results in decreased expression of ASTN1 mRNA (PMID 31199487)
- [diethyl phthalate co-treated with the compound co-treated with Dibutyl Phthalate co-treated with diisononyl phthalate co-treated with diisobutyl phthalate co-treated with butylbenzyl phthalate] results in decreased expression of ASTN2 mRNA (PMID 31199487)
- [bisphenol A co-treated with the compound co-treated with Dibutyl Phthalate] affects the methylation of ATF3 promoter (PMID 23359474)
- Ethanol promotes the reaction [the compound results in increased expression of ATM mRNA] (PMID 28115068)
- PQQ Cofactor inhibits the reaction [the compound results in increased expression of ATM mRNA] (PMID 28115068)
- [diethyl phthalate co-treated with the compound co-treated with Dibutyl Phthalate co-treated with diisononyl phthalate co-treated with diisobutyl phthalate co-treated with butylbenzyl phthalate] results in decreased expression of ATP1A3 mRNA (PMID 31199487)
- [bisphenol A co-treated with the compound co-treated with Dibutyl Phthalate] affects the methylation of ATP5MK promoter (PMID 23359474)
- [the compound co-treated with Genistein] results in decreased expression of B4GALNT1 mRNA (PMID 32533902)
- [bisphenol A co-treated with the compound co-treated with Dibutyl Phthalate] affects the methylation of B4GALT2 promoter (PMID 23359474)
- [bisphenol A co-treated with the compound co-treated with Dibutyl Phthalate] affects the methylation of BACC1 promoter (PMID 23359474)
- [Dibutyl Phthalate co-treated with the compound co-treated with vinclozolin co-treated with prochloraz co-treated with procymidone co-treated with Linuron co-treated with epoxiconazole co-treated with Dichlorodiphenyl Dichloroethylene] results in decreased expression of BACE1 mRNA (PMID 25607892)
- [Dibutyl Phthalate co-treated with the compound co-treated with vinclozolin co-treated with prochloraz co-treated with procymidone co-treated with Linuron co-treated with epoxiconazole co-treated with Dichlorodiphenyl Dichloroethylene] results in increased expression of BACE2 mRNA (PMID 25607892)
- [bisphenol A co-treated with the compound co-treated with Dibutyl Phthalate] affects the methylation of BATF promoter (PMID 23359474)
- Hesperidin inhibits the reaction [the compound results in increased expression of BAX protein] (PMID 32050098)
- [diethyl phthalate co-treated with the compound co-treated with Dibutyl Phthalate co-treated with diisononyl phthalate co-treated with diisobutyl phthalate co-treated with butylbenzyl phthalate] results in decreased expression of BCAT1 mRNA (PMID 31199487)
- [bisphenol A co-treated with the compound co-treated with Dibutyl Phthalate] affects the methylation of BCAT2 promoter (PMID 23359474)
- [diethyl phthalate co-treated with the compound co-treated with Dibutyl Phthalate co-treated with diisononyl phthalate co-treated with diisobutyl phthalate co-treated with butylbenzyl phthalate] results in increased expression of BCL2 mRNA (PMID 35762964)
- Hesperidin inhibits the reaction [the compound results in decreased expression of BCL2 protein] (PMID 32050098)
- [bisphenol A co-treated with the compound co-treated with Dibutyl Phthalate] affects the methylation of BCL9L promoter (PMID 23359474)
- [Dibutyl Phthalate co-treated with the compound co-treated with vinclozolin co-treated with prochloraz co-treated with procymidone co-treated with Linuron co-treated with epoxiconazole co-treated with Dichlorodiphenyl Dichloroethylene] results in decreased expression of BDNF mRNA (PMID 25607892)
- [diethyl phthalate co-treated with the compound co-treated with Dibutyl Phthalate co-treated with diisononyl phthalate co-treated with diisobutyl phthalate co-treated with butylbenzyl phthalate] results in decreased expression of BEND6 mRNA (PMID 31199487)
- [bisphenol A co-treated with the compound co-treated with Dibutyl Phthalate] affects the methylation of BEST2 promoter (PMID 23359474)
- [bisphenol A co-treated with the compound co-treated with Dibutyl Phthalate] affects the methylation of BIRC6 promoter (PMID 23359474)
- [the compound co-treated with Genistein] results in increased expression of BMPR1A mRNA (PMID 32533902)
- [diethyl phthalate co-treated with the compound co-treated with Dibutyl Phthalate co-treated with diisononyl phthalate co-treated with diisobutyl phthalate co-treated with butylbenzyl phthalate] results in decreased expression of BPGM mRNA (PMID 31199487)
- [bisphenol A co-treated with the compound co-treated with Dibutyl Phthalate] affects the methylation of BROX promoter (PMID 23359474)
- [Dibutyl Phthalate co-treated with the compound co-treated with vinclozolin co-treated with prochloraz co-treated with procymidone co-treated with Linuron co-treated with epoxiconazole co-treated with Dichlorodiphenyl Dichloroethylene] results in increased expression of BSN mRNA (PMID 25607892)
- [bisphenol A co-treated with the compound co-treated with Dibutyl Phthalate] affects the methylation of C4A promoter (PMID 23359474)
- [bisphenol A co-treated with the compound co-treated with Dibutyl Phthalate] affects the methylation of CABLES1 promoter (PMID 23359474)

Compound: Diethylhexyl Phthalate (MeSH D004051)
